# LeuO regulon

Organism: Klebsiella pneumoniae subsp. pneumoniae MGH 78578
Source: RegPrecise 3
Regulator type: Transcription factor
Regulation mode: activator
Size: 1 genes in 1 operons
Method: comparative genomics reconstruction; positions are relative to the first gene's start codon

Regulated operons:
Operon leuO
  Site: ATTTTTATGGATTAT at -291 (score 4.2)
  leuO (KPN_00081): Dual transcriptional regulator LeuO, LysR family

Effector: Guanosine 3',5'-bis(diphosphate)
Regulator family: LysR
Regulator locus tag: KPN_00081
Regulog: LeuO - Enterobacteriales
